E3 ubiquitin ligase: BRAP (BRCA1 associated protein)
Species: Homo sapiens
Database: UbiBrowser, known E3 ligase substrates
Description: E3 family: RING

Substrates (3):
- BRAP (BRCA1 associated protein): PMID 23105109
- CDC14A (cell division cycle 14A): Our findings imply that Brap2 plays a significant role in cell cycle regulation besides its facilitation of HsCdc14A ubiquitination; PMID 19152073
- USP15 (ubiquitin specific peptidase 15): PMID 23105109
